Pathway figure: Functional Study of miR-27a in Human Hepatic Stellate Cells by Proteomic Analysis: Comprehensive View and a Role in Myogenic Tans-Differentiation
Paper: Functional Study of miR-27a in Human Hepatic Stellate Cells by Proteomic Analysis: Comprehensive View and a Role in Myogenic Tans-Differentiation. Yuhua Ji, et al. PLoS One. 2014;9(9):e108351. PMC4180938, F5

Caption: Altered proteins that are involved in metabolism processes related to de novo lipid synthesis: aconitase 2 (ACO2) and malate dehydrogenase (MDH2), which participate in tricarboxylic acid cycle (TAC) (i) decreased; ATP-citrate synthase (ACLY), the primary enzyme responsible for the synthesis of cytosolic acetyl-CoA (ii) decreased; 5′-AMP-activated protein kinase catalytic subunit alpha-1 (PRKAA1) that repress the synthesis of malonyl-CoA (iii) by phosphorylation of acetyl-CoA carboxylase increased; glucose 1-dehydrogenase/6-phosphogluconolactonase (H6PD), the rate-limiting enzyme in pentose phosphate pathway (PPP) (iv) decreased; 6-phosphofructokinase type C (PFKP) that acts as the rate-limiting enzyme, fructose-bisphosphate aldolase C (ALDOC), which are involved in glycolytic pathway(v) decreased.
